ygeH
Escherichia coli K-12 MG1655, RegulonDB 14.5

Location: 2992094-2993470, forward strand
Promoter sequences: the transcription start is the capital letter

Genes in order:
1. ygeH (b2852): putative transcriptional regulator YgeH

Transcription units:
- ygeH, from promoter ygeHp10 (sigma70), start -215 from ygeH, sequence acctcttatgttttcttaaatcagcatcttaaaacagttaagagcatactataaatcattAtttttcaatgcgttagagaa; activated by CysB-O-acetyl-L-serine. Weak evidence.
